MNXR178823: TRANS-RXNAVI-26524.ce.brachyexp.1-DEOXYNOJIRIMYCIN_1-DEOXYNOJIRIMYCIN

Reaction: PMF [side 1] + duvoglustat [side 1] = PMF [side 2] + duvoglustat [side 2]
Mass and charge balanced. Transport between compartments.
Compounds:
- PMF (MNXM01; mnx:PMF), H, charge 1, SMILES [H+]
- duvoglustat (MNXM734136; chebi:44369), C6H13NO4, charge 0, SMILES OC[C@H]1NC[C@H](O)[C@@H](O)[C@@H]1O

The same reaction in each source database:
- ModelSEED rxn29533 (TRANS-RXNAVI-26524.ce.brachyexp.1-DEOXYNOJIRIMYCIN_1-DEOXYNOJIRIMYCIN): H+ [outside] + Deoxynojirimycin [outside] = H+ [inside] + Deoxynojirimycin [inside]
